# 2-Ketoglutarate Dehydrogenase Complex Deficiency (SMP0000549, PW000525)

Organism: Homo sapiens
Category: Metabolite Pathway / Disease

## Summary
2-Ketoglutarate dehydrogenase complex deficiency, also known as alpha-ketoglutarate dehydrogenase deficiency or oxoglutaric aciduria, is an autosomal recessive disorder of the Krebs cycle caused by a defective oxoglutarate dehydrogenase complex (OGDC). OGDC catalyzes the conversion of 2-ketoglutarate into succinyl-CoA. This disorder is characterized by a large accumulation of 2-ketoglutarate in the urine. Symptoms of the disorder include opisthotonus, ataxia, developmental delay, and seizures.

## Proteins
Mitochondrial pyruvate carrier 1 (MPC1, Q9Y5U8); Succinate dehydrogenase [ubiquinone] flavoprotein subunit, mitochondrial (SDHA, P31040); Succinate dehydrogenase [ubiquinone] cytochrome b small subunit, mitochondrial (SDHD, O14521); Succinate dehydrogenase cytochrome b560 subunit, mitochondrial (SDHC, Q99643); Pyruvate dehydrogenase E1 component subunit beta, mitochondrial (PDHB, P11177); Pyruvate carboxylase, mitochondrial (PC, P11498); Aconitate hydratase, mitochondrial (ACO2, Q99798); Dihydrolipoyllysine-residue succinyltransferase component of 2-oxoglutarate dehydrogenase complex, mitochondrial (DLST, P36957); Succinyl-CoA ligase [GDP-forming] subunit beta, mitochondrial (SUCLG2, Q96I99); Succinyl-CoA ligase [ADP/GDP-forming] subunit alpha, mitochondrial (SUCLG1, P53597); Isocitrate dehydrogenase [NAD] subunit alpha, mitochondrial (IDH3A, P50213); Isocitrate dehydrogenase [NAD] subunit gamma, mitochondrial (IDH3G, P51553); Isocitrate dehydrogenase [NAD] subunit beta, mitochondrial (IDH3B, O43837); Fumarate hydratase, mitochondrial (FH, P07954); Malate dehydrogenase, cytoplasmic (MDH1, P40925); Probable 2-oxoglutarate dehydrogenase E1 component DHKTD1, mitochondrial (DHTKD1, Q96HY7); Pyruvate dehydrogenase E1 component subunit alpha, somatic form, mitochondrial (PDHA1, P08559); Citrate synthase, mitochondrial (CS, O75390); Dihydrolipoyllysine-residue acetyltransferase component of pyruvate dehydrogenase complex, mitochondrial (DLAT, P10515); Dihydrolipoyl dehydrogenase, mitochondrial (DLD, P09622); Succinate dehydrogenase [ubiquinone] iron-sulfur subunit, mitochondrial (SDHB, P21912)

## Metabolites
Acetyl-CoA; Adenosine diphosphate; Adenosine triphosphate; Carbon dioxide; Citric acid; Coenzyme A; Coenzyme Q10; FAD; FADH; Fumaric acid; Guanosine diphosphate; Guanosine triphosphate; Hydrogen Ion; Hydrogen carbonate; Isocitric acid; L-Malic acid; NAD; NADH; Oxalacetic acid; Oxoglutaric acid; Phosphate; Pyruvic acid; QH2; Succinic acid; Succinyl-CoA; Water; cis-Aconitic acid

## Reactions and transport
1. Transport: Pyruvic acid [Cytosol] => Pyruvic acid [Mitochondrial Matrix]; transporter: Mitochondrial pyruvate carrier 1 (MPC1) in Mitochondrial Matrix
2. Pyruvic acid + Adenosine triphosphate + Hydrogen carbonate => Oxalacetic acid + Phosphate + Adenosine diphosphate; catalysed by Pyruvate carboxylase, mitochondrial (PC); EC 6.4.1.1; in Mitochondrial Matrix
3. Pyruvic acid + Coenzyme A + NAD => Acetyl-CoA + Carbon dioxide + NADH; catalysed by Pyruvate dehydrogenase complex (DLAT, PDHB, DLD, PDHA1); EC 1.2.4.1; in Mitochondrial Matrix
4. Acetyl-CoA + Water + Oxalacetic acid => Coenzyme A + Citric acid; catalysed by Citrate synthase, mitochondrial (CS); EC 2.3.3.1; in Mitochondrial Matrix
5. Citric acid <=> Water + cis-Aconitic acid; catalysed by Aconitate hydratase, mitochondrial (ACO2); EC 4.2.1.3; in Mitochondrion
6. Water + cis-Aconitic acid <=> Isocitric acid; catalysed by Aconitate hydratase, mitochondrial (ACO2); EC 4.2.1.3; in Mitochondrion
7. Isocitric acid + NAD => Carbon dioxide + Oxoglutaric acid + NADH + Hydrogen Ion; catalysed by Isocitrate dehydrogenase (IDH3G, IDH3B, IDH3A); EC 1.1.1.41; in Mitochondrial Matrix
8. Coenzyme A + Oxoglutaric acid + NAD => Succinyl-CoA + Carbon dioxide + NADH + Hydrogen Ion; catalysed by Oxoglutarate dehydrogenase complex (DHTKD1, DLST, DLD); EC 1.2.4.2; in Mitochondrial Matrix
9. Succinyl-CoA + Phosphate + Guanosine diphosphate <=> Succinic acid + Coenzyme A + Guanosine triphosphate; catalysed by Succinyl-CoA ligase (SUCLG2, SUCLG1); in Mitochondrial Matrix
10. Coenzyme Q10 + Succinic acid + FAD <=> Fumaric acid + FADH + QH2; catalysed by Succinate dehydrogenase (SDHC, SDHB, SDHD, SDHA); EC 1.3.5.1; in Mitochondrial Inner Membrane
11. L-Malic acid + NAD <=> Oxalacetic acid + NADH + Hydrogen Ion; catalysed by Malate dehydrogenase, cytoplasmic (MDH1); in Mitochondrial Matrix
12. L-Malic acid <=> Fumaric acid + Water; catalysed by Fumarate hydratase, mitochondrial (FH); EC 4.2.1.2; in Mitochondrial Matrix

## Linked pathways
Glutamate Metabolism (SMP0000072) via Oxoglutaric acid; Ketone Body Metabolism (SMP0000071) via Acetyl-CoA; Valine, Leucine, and Isoleucine Degradation (SMP0000032) via Acetyl-CoA; Oxidation of Branched-Chain Fatty Acids (SMP0000030) via Acetyl-CoA; Lysine Degradation (SMP0000037) via Acetyl-CoA; Glycolysis (SMP0000040) via Pyruvic acid; Alanine Metabolism (SMP0000055) via Oxalacetic acid, Oxoglutaric acid; Fatty Acid Metabolism (SMP0000051) via Acetyl-CoA; Urea Cycle (SMP0000059) via Fumaric acid; Aspartate Metabolism (SMP0000067) via Oxalacetic acid, Fumaric acid; Tryptophan Metabolism (SMP0000063) via Acetyl-CoA; Pyruvate Metabolism (SMP0000060) via Pyruvic acid, Oxalacetic acid, Acetyl-CoA; Mitochondrial Electron Transport Chain (SMP0000355) via FADH; Malate-Aspartate Shuttle (SMP0000129) via Oxalacetic acid, Oxoglutaric acid; Gluconeogenesis (SMP0000128) via Oxalacetic acid, Oxoglutaric acid, Pyruvic acid; Tyrosine Metabolism (SMP0000006) via Fumaric acid; Glucose-Alanine Cycle (SMP0000127) via Oxoglutaric acid; Propanoate Metabolism (SMP0000016) via Acetyl-CoA, Succinic acid; Arginine and Proline Metabolism (SMP0000020) via Fumaric acid

## References
PMID 1640293, PMID 23475850, PMID 16746382, PMID 9765291, PMID 18502856, PMID 9325289, PMID 171557, PMID 22628558, PMID 2227443, PMID 2748588, PMID 3034892, PMID 2323578, PMID 1702713, PMID 2376596, PMID 16554811, PMID 3174635, PMID 3191998, PMID 8406489, PMID 3693355, PMID 3278312, PMID 9809442